RHEA:26221: abieta-7,13-dien-18-ol hydroxylase

Enzyme classification: EC 1.14.14.145, abieta-7,13-dien-18-ol hydroxylase
Equation: abieta-7,13-dien-18-ol + 2 reduced [NADPH--hemoprotein reductase] + 2 O2 = abieta-7,13-dien-18-oate + 2 oxidized [NADPH--hemoprotein reductase] + 3 H2O + 3 H(+)
Left side:
- abieta-7,13-dien-18-ol [abietol]: CHEBI:29510; formula C20H32O, charge 0; SMILES CC(C)C1=CC2=CC[C@H]3[C@](C)(CO)CCC[C@]3(C)[C@H]2CC1
- 2 x reduced [NADPH--hemoprotein reductase]: GENERIC:11964; reactive part FMNH2 (CHEBI:57618)
- 2 x O2 [dioxygen]: CHEBI:15379; formula O2, charge 0; SMILES O=O
Right side:
- abieta-7,13-dien-18-oate [abietate]: CHEBI:35680; formula C20H29O2, charge -1; SMILES CC(C)C1=CC2=CC[C@@H]3[C@](C)(CCC[C@@]3(C)C(=O)[O-])[C@H]2CC1
- 2 x oxidized [NADPH--hemoprotein reductase]: GENERIC:11965; reactive part FMN (CHEBI:58210)
- 3 x H2O [water]: CHEBI:15377; formula H2O, charge 0; SMILES O
- 3 x H(+) [hydron]: CHEBI:15378; formula H, charge 1; SMILES [H+]
Reaction SMILES (left to right): [H][C@@]12CC=C3C=C(C(C)C)CC[C@]3([H])[C@@]1(C)CCC[C@@]2(C)CO.CC1=C(C)C=C2C(=C1)NC1=C(NC(=O)NC1=O)N2C[C@H](O)[C@H](O)[C@H](O)COP(=O)([O-])[O-].CC1=C(C)C=C2C(=C1)NC1=C(NC(=O)NC1=O)N2C[C@H](O)[C@H](O)[C@H](O)COP(=O)([O-])[O-].O=O.O=O>>[H][C@@]12CC=C3C=C(C(C)C)CC[C@]3([H])[C@@]1(C)CCC[C@@]2(C)C(=O)[O-].CC1=C(C)C=C2C(=C1)/N=C1/C(=O)[N-]C(=O)N=C1N2C[C@H](O)[C@H](O)[C@H](O)COP(=O)([O-])[O-].CC1=C(C)C=C2C(=C1)/N=C1/C(=O)[N-]C(=O)N=C1N2C[C@H](O)[C@H](O)[C@H](O)COP(=O)([O-])[O-].[H]O[H].[H]O[H].[H]O[H].[H+].[H+].[H+]
Status: approved, chemically balanced.
Gene Ontology function: GO:0036204 abieta-7,13-dien-18-ol hydroxylase activity
Cross-references: MetaCyc RXN-12799; KEGG R06354
Comment: Multi-step reaction: RHEA:31983 + RHEA:32195 + RHEA:56928.

Enzymes curated in Swiss-Prot (1 proteins, 1 organisms):
- Pinus taeda (Loblolly pine): CYP720B1, Abietadienol/abietadienal oxidase (Q50EK6; experimental; PMID:15911762)

Literature: PMID:12232380, PMID:8311462, PMID:15911762
